Schematic representation of the ectoenzymes and transporters involved in the extracellular ATP metabolism
Applied Pathology for Interventions of Coronary Chronic Total Occlusion. Ricardo Villa-Bellosta. Curr Cardiol Rev. 2015 Nov;11(4):341-351. PMC4774640, F3

Schematic representation of the ectoenzymes and transporters involved in the extracellular ATP metabolism. Extracellular pyrophosphate (PPi) is the major endogenous inhibitor of ectopic calcification, that is degraded by tissue non-specific alkaline phosphatase (TNAP) and produced during extracellular hydrolysis of adenosine-5’-triphosphate (ATP), via ectonucleotide pyrophosphatase phos-phodiesterase 1 (eNPP1). A direct competitor of the substrate for eNPP1 is the ectonucleoside triphosphate diphosphohydrolase (CD39) that hydrolyze ATP or ADP releasing inorganic phosphate (Pi) and adenosine-5’-diphosphate (ADP) or adenosine-5’-monophosphate (AMP) respectively. The last step in the degradation of extracellular ATP is the membrane-bound ecto-5`nucletotidase (CD73) that preferentially binds AMP and converts it to adenosine (Ado) and Pi. To generate ATP by mitochondria or another metabolic pathway, Ado and Pi are recovered from the extracellular space by equilibrative nucleoside transporter 1 (ENT1) and sodium-phosphate transporter (NPT), respectively. To close the cycle of extracellular ATP metabolism, ATP is released by cells via exocytotic mechanisms and via multiple types of membrane channels, including connexin hemichannels (Cx), pannexin (Panx), cystic fibrosis transmembrane conductance regulator (CFTR), and the sulfonylurea receptor (SUR). (*) Indicates the ectoenzymes and transporters involved in extracellular ATP metabolism that induce ectopic calcification by loss of its function.

Text mining of the figure suggests these Homo sapiens genes: ENPP1, ADO, CFTR
